Coronavirus disease 19 (COVID-19) life cycle in human lung cells
The role of extracellular vesicles in COVID-19 virus infection. Mehdi Hassanpour, et al. Infect Genet Evol. 2020 Nov;85:104422-104422. PMC7293471, F2

The coronavirus disease 19 (COVID-19) life cycle in human lung cells. COVID-19 entry into cells when S protein binds to ACE2 receptor (1). After docking, the S protein conformation is changed, which facilitates virus entry into the endosomal pathway (2). Then, COVID-19 virus releases RNA into the cell or/and COVID-19 virus components may be directed into MVBs/exosomes (3). Virus RNA is translated into viral replicas polyproteins pp1a and 1ab, which are then cleaved into viral components by viral proteinases. Viral proteins and RNA are subsequently assembled into virions in the endoplasmic reticulum and Golgi (4 and 5) and then released out of the cell via exocytosis or directed into exosomes (6). Upon entry, COVID-19 virus may be directed into the exosomal pathway, and its component is sorted into exosomes for secretion and spreading (steps 3 and 6). Extracellular vesicles (exosomes and microvesicles) may contribute to spread this virus as they transfer such receptors as CD9 and ACE2, which make recipient cells susceptible for virus docking. ACE2, angiotensin-converting enzyme 2; EE, early endosome; ER, endoplasmic reticulum; GA, Golgi apparatus; MVB, multivesicular body; N, nucleus.
